Left side:
- docosanoate [behenate]: CHEBI:23858; formula C22H43O2, charge -1; SMILES CCCCCCCCCCCCCCCCCCCCCC(=O)[O-]
- reduced [NADPH--hemoprotein reductase]: GENERIC:11964; reactive part FMNH2 (CHEBI:57618)
- O2 [dioxygen]: CHEBI:15379; formula O2, charge 0; SMILES O=O
Right side:
- 22-hydroxydocosanoate: CHEBI:76304; formula C22H43O3, charge -1; SMILES O=C([O-])CCCCCCCCCCCCCCCCCCCCCO
- oxidized [NADPH--hemoprotein reductase]: GENERIC:11965; reactive part FMN (CHEBI:58210)
- H2O [water]: CHEBI:15377; formula H2O, charge 0; SMILES O
- H(+) [hydron]: CHEBI:15378; formula H, charge 1; SMILES [H+]
Reaction SMILES (left to right): CCCCCCCCCCCCCCCCCCCCCC(=O)[O-].CC1=C(C)C=C2C(=C1)NC1=C(NC(=O)NC1=O)N2C[C@H](O)[C@H](O)[C@H](O)COP(=O)([O-])[O-].O=O>>O=C([O-])CCCCCCCCCCCCCCCCCCCCCO.CC1=C(C)C=C2C(=C1)/N=C1/C(=O)[N-]C(=O)N=C1N2C[C@H](O)[C@H](O)[C@H](O)COP(=O)([O-])[O-].[H]O[H].[H+]
Status: approved, chemically balanced.

Enzymes curated in Swiss-Prot (2 proteins, 1 organisms):
- Homo sapiens (Human): CYP4F2, Cytochrome P450 4F2 (P78329; physiological direction left-to-right; experimental; PMID:16547005); CYP4F3, Cytochrome P450 4F3 (Q08477; physiological direction left-to-right; experimental; PMID:16547005)

Literature: PMID:16547005, PMID:15716582

These participants make up RHEA:40079: docosanoate + reduced [NADPH--hemoprotein reductase] + O2 = 22-hydroxydocosanoate + oxidized [NADPH--hemoprotein reductase] + H2O + H(+)
Gene Ontology function: GO:0120250 fatty acid omega-hydroxylase activity
Specific form of: an omega-methyl fatty acid + reduced [NADPH--hemoprotein reductase] + O2 = an omega-hydroxy fatty acid + oxidized [NADPH--hemoprotein reductase] + H2O + H(+) (RHEA:39023)
